MNXR95236: D Galactosamine 6 phosphate isomerase

Reaction: N Acetyl D galactosamine 6 phosphate (MNXM1107575) + H2O (WATER) = D-galactosamine 6-phosphate (MNXM5116) + NH4(+) (MNXM729302)
Not balanced or not checked.
Compounds:
- N Acetyl D galactosamine 6 phosphate (MNXM1107575; biggM:acgal6p)
- H2O (WATER; mnx:WATER), H2O, charge 0, SMILES [H]O[H]
- D-galactosamine 6-phosphate (MNXM5116; chebi:71674), C6H13NO8P, charge -1, SMILES [NH3+][C@H]1C(O)O[C@H](COP(=O)([O-])[O-])[C@H](O)[C@@H]1O
- NH4(+) (MNXM729302; chebi:28938), H4N, charge 1, SMILES [H][N+]([H])([H])[H]

The same reaction in each source database:
- BiGG ACGAL6PISO (D Galactosamine 6 phosphate isomerase): Ammonium + D Galactosamine 6 phosphate C6H14NO8P = H2O H2O + N Acetyl D galactosamine 6 phosphate C8H16NO9P
